Organisms with evidence: Saccharomyces cerevisiae, Bacillus subtilis subsp. subtilis str. 168, Escherichia coli str. K-12 substr. MG1655, Arabidopsis thaliana
Source: MetaCyc
The source copy stores no step order; order and directions below are inferred from shared metabolites.

Reactions in order:
1. pyrithiamine + H2O + an oxidized unknown electron carrier => 4-amino-2-methyl-5-pyrimidinemethanol + 2-(2-methylpyridin-3-yl)ethanol + a reduced unknown electron carrier (EC 3.5.99.-)
   enzyme: thiaminase II [Saccharomyces cerevisiae], encoded by THI20 (YOL055C)
2. ATP + 4-amino-2-methyl-5-pyrimidinemethanol => H+ + ADP + 4-amino-2-methyl-5-(phosphooxymethyl)pyrimidine (EC 2.7.1.49)
   enzyme: HMP kinase [Saccharomyces cerevisiae], encoded by THI20 (YOL055C)
   enzyme: hydroxymethylpyrimidine kinase [Bacillus subtilis], encoded by thiD (BSU11710)
   enzyme: hydroxymethylpyrimidine kinase [Escherichia coli], encoded by pdxK (b2418); inhibited by 4-amino-2-methyl-5-pyrimidinemethanol (competitive), pyridoxine (competitive); located in cytosol
   enzyme: hydroxymethylpyrimidine (HMP) kinase [Saccharomyces cerevisiae], encoded by THI21 (YPL258C)
   enzyme: hydroxymethylpyrimidine kinase [Escherichia coli], encoded by thiD (b2103); inhibited by pyridoxine (competitive); located in cytosol
   enzyme: 4-amino-2-methyl-5-hydroxymethylpyrimidine kinase [Arabidopsis thaliana], encoded by TH1 (At1g22940)
3. 4-amino-2-methyl-5-(phosphooxymethyl)pyrimidine + ATP => 4-amino-2-methyl-5-(diphosphooxymethyl)pyrimidine + ADP (EC 2.7.4.7)
   enzyme: HMP-P kinase [Saccharomyces cerevisiae], encoded by THI20 (YOL055C)
   enzyme: phosphomethylpyrimidine kinase [Escherichia coli], encoded by thiD (b2103); located in cytosol
   enzyme: hydroxymethylpyrimidine phosphate (HMP-P) kinase [Saccharomyces cerevisiae], encoded by THI21 (YPL258C)
   enzyme: 4-amino-2-methyl-5-hydroxymethylpyrimidine phosphate kinase [Arabidopsis thaliana], encoded by TH1 (At1g22940)
   enzyme: 4-amino-2-methyl-5-phosphomethylpyrimidine kinase [Bacillus subtilis], encoded by thiD (BSU11710)
4. oxythiamine + H2O => 5-(2-hydroxyethyl)-4-methylthiazole + 5-(hydroxymethyl)-2-methyl-4(1H)-pyrimidinone + H+ (EC 3.5.99.-)
   enzyme: thiaminase II [Saccharomyces cerevisiae], encoded by THI20 (YOL055C)
5. ATP + 5-(2-hydroxyethyl)-4-methylthiazole => H+ + ADP + 4-methyl-5-(2-phosphooxyethyl)thiazole (EC 2.7.1.50)
   enzyme: hydroxyethylthiazole kinase [Saccharomyces cerevisiae], encoded by THI6 (YPL214C); inhibited by 2-amino-4-methyl-5-hydroxyethylthiazole (competitive), p-chloromercuribenzoate
   enzyme: hydroxyethylthiazole kinase [Bacillus subtilis], encoded by thiM (BSU38300); cofactors: Mg2+
   enzyme: hydroxyethylthiazole kinase [Escherichia coli], encoded by thiM (b2104); cofactors: Mg2+, Co2+; located in cytosol
6. 4-methyl-5-(2-phosphooxyethyl)thiazole + 4-amino-2-methyl-5-(diphosphooxymethyl)pyrimidine + H+ => thiamine phosphate + diphosphate (EC 2.5.1.3)
   enzyme: thiamine phosphate synthase [Escherichia coli], encoded by thiE (b3993); cofactors: Mg2+; inhibited by ATP, Nω-phosphocreatine, ADP, diphosphate, phosphoenolpyruvate, acetyl phosphate, CTP, UTP, GTP; located in cytosol
   enzyme: thiamine monophosphate pyrophosphorylase [Arabidopsis thaliana], encoded by TH1 (At1g22940)
   enzyme: TMP diphosphorylase [Saccharomyces cerevisiae], encoded by THI6 (YPL214C); inhibited by p-chloromercuribenzoate
   enzyme: thiamine-phosphate diphosphorylase [Bacillus subtilis], encoded by thiE (BSU38290)
   follows step 3
7. thiamine phosphate + H2O => thiamine + phosphate (EC 3.1.3.100)
   enzyme: thiamine phosphate phosphatase [Arabidopsis thaliana], encoded by TH2 (At5g32470); located in cytosol
   enzyme: thiamin phosphate phosphatase [Arabidopsis thaliana], encoded by AT4G29530 (At4g29530)
   enzyme: thiamine monophosphate phosphatase, gene not recorded
   enzyme: acid phosphatase, encoded by rsgA
8. thiamine + ATP => H+ + thiamine diphosphate + AMP (EC 2.7.6.2)
   enzyme: thiamine pyrophosphokinase, gene not recorded
   enzyme: thiamine pyrophosphokinase [Saccharomyces cerevisiae], encoded by THI80 (YOR143C)
   enzyme: thiamine pyrophosphokinase [Bacillus subtilis], encoded by thiN (BSU15800)
   enzyme: thiamine pyrophosphokinase [Arabidopsis thaliana], encoded by TPK2 (At2g44750), TPK1 (At1g02880)
   enzyme: thiamine diphosphokinase, encoded by thiN

Genes (15): THI20, thiD, pdxK, THI21, TH1, THI6, thiM, thiE, TH2, AT4G29530, rsgA, THI80, thiN, TPK2, TPK1

This is the pathway thiamine diphosphate formation from pyrithiamine and oxythiamine (yeast)

Identifier: PWY-7357
Pathway class: Thiamine Diphosphate Salvage
Sub-pathways: thiamine diphosphate biosynthesis IV (eukaryotes)
Linked pathways: thiamine phosphate -> thiamine diphosphate biosynthesis IV (eukaryotes)
Expected taxonomic range: Fungi
